Organism: Homo sapiens
Source: CORUM
Cell line: HeLa cells
Purification: coimmunoprecipitation
Reference: PMID 9092621

Subunits (6):
- GTF2H1 (general transcription factor IIH subunit 1): General transcription factor IIH subunit 1
- RFC1 (replication factor C subunit 1): Replication factor C subunit 1
- RPA1 (replication protein A1): Replication protein A 70 kDa DNA-binding subunit
- PCNA (proliferating cell nuclear antigen): Proliferating cell nuclear antigen
- ERCC5 (ERCC excision repair 5, endonuclease): DNA excision repair protein ERCC-5
- XPA (XPA, DNA damage recognition and repair factor): DNA repair protein complementing XP-A cells

Complex: Repairosome sub-complex, XPA-specific
Synonyms: Nucleotide-excision repair sub-complex, XPA-specific; NER sub-complex
Functions: nucleotide-excision repair; DNA damage response
